Organism: Vibrio vulnificus (strain YJ016)

Sub-pathway: UDP from UMP (UMPK route)
Step 1 of 1: Uridylate kinase, gene pyrH (VV2555), UniProt Q7MIG2, EC 2.7.4.22
  UMP + ATP = UDP + ADP [RHEA:24400]
  Regulation: Allosterically activated by GTP. Inhibited by UTP.
  Location: Cytoplasm
  Function: Catalyzes the reversible phosphorylation of UMP to UDP.
  Evidence for the pathway: by sequence model

Sub-pathway: CTP from UDP
Step 2 of 2: CTP synthase, gene pyrG (VV2819), UniProt Q7MHQ0, EC 6.3.4.2
  UTP + L-glutamine + ATP + H2O = CTP + L-glutamate + ADP + phosphate + 2 H(+) [RHEA:26426]
  L-glutamine + H2O = L-glutamate + NH4(+) [RHEA:15889]
  UTP + NH4(+) + ATP = CTP + ADP + phosphate + 2 H(+) [RHEA:16597]
  Regulation: Allosterically activated by GTP, when glutamine is the substrate; GTP has no effect on the reaction when ammonia is the substrate. The allosteric effector GTP functions by stabilizing the protein conformation that binds the tetrahedral intermediate(s) formed during glutamine hydrolysis. Inhibited by the product CTP, via allosteric rather than competitive inhibition.
  Function: Catalyzes the ATP-dependent amination of UTP to CTP with either L-glutamine or ammonia as the source of nitrogen. Regulates intracellular CTP levels through interactions with the four ribonucleotide triphosphates.
  Evidence for the pathway: by sequence model

Pathway: CTP biosynthesis via de novo pathway (pyrimidine metabolism) in Vibrio vulnificus (strain YJ016).
